MNXR201113: reaction in the MetaNetX namespace

Reaction: beta-acoradiene (MNXM1129321) + diphosphate (MNXM11) = (2Z,6Z)-farnesyl diphosphate (MNXM732546)
Mass and charge balanced.

The same reaction in each source database:
- Rhea 68516: (2Z,6Z)-farnesyl diphosphate = beta-acoradiene + diphosphate
